YPL150W
Saccharomyces cerevisiae, iPTMnet

Note: the organism is that of the substrates

Substrates (phosphorylation sites) (1):
- RTS1 (protein phosphatase 2A regulatory subunit RTS1): S263 (PhosphoGRID); S264 (PhosphoGRID); PMID 19684113, 21177495
